Candidate Homo sapiens genes, from OCR of the figure and alias matching: PRKD3, PRKCA, NOX4, PRKCD, PLCB3, SRC, CYBA, DUOX2, NCF4, SLC33A1, AR, PLCB2, PRKCE, CYBB, NOX3, NOX5, NCF2, PRKCQ, PRKCB, PLCB1, PRKCH, RAC1, NCF1, DUOX1, NOX1, PTK2B, PRKCZ, PRKCI, PRKCG, PLCB4

Caption: Proposed signaling pathway by which AngII inhibits the activity of ROMK channels in the CCD from LK-fed rats.
Paper: Angiotensin II Inhibits the ROMK-like Small Conductance K Channel in Renal Cortical Collecting Duct during Dietary Potassium Restriction. Yuan Wei, et al. J Biol Chem. ;282(9):6455. PMC2822470, FIGURE 8
Pathway figure: Proposed signaling pathway by which AngII inhibits the activity of ROMK channels in the CCD from LK-fed rats
